The Organo-Arsenical Exporter (ArsP) Family (TC 2.A.119)
========================================================

Transporter Classification Database family. Class 2: Electrochemical Potential-driven Transporters; subclass 2.A: Porters (uniporters, symporters, antiporters). Superfamily: Transporter-Opsin-G protein-coupled receptor (TOG) Superfamily. 19 transport systems.

2.A.119.1.1  The 8 TMS ArsP protein (Wang et al. 2009Castillo and Saier 2010). Exports organo-arsenicals such as roxarsone and nitrarsone (Shen et al. 2014).
Example: ArsP of Campylobacter jejuni (B5LWZ8) [Bacteria]
Protein: B5LWZ8 - ArsP - Campylobacter jejuni - 8 TMS - Cell membrane / Multi-pass membrane protein
PMIDs: 19502436
Pfam: PF03773

2.A.119.1.2  The putative 9 or 10 TMS TrkA-C domain protein; DUF318.
Example: TrkA-C domain protein of Bacillus selenitireducens (A8VTI4) [Bacteria]
Protein: A8VTI4 - TrkA-C domain protein - Bacillus selenitireducens MLS10 - 9 TMS - Cell membrane / Multi-pass membrane protein
Pfam: PF03773

2.A.119.1.3  The putative 8 TMS MmarC7_1204 protein
Example: The MmarC7_1204 protein of Methanococcus maripaludis (A6VIJ1) [Archaea]
Protein: A6VIJ1 - Permease - Methanococcus maripaludis (strain C7 / ATCC BAA-1331) - 8 TMS - Cell membrane / Multi-pass membrane protein
Pfam: PF03773

2.A.119.1.4  Uncharacterized protein of 297 aas and 8 TMSs in a 4 + 4 arrangement.
Example: UP of Xenorhabdus budapestensis
Protein: WP_099137450.1 - permease - Xenorhabdus budapestensis - 8 TMS

2.A.119.1.5  Uncharacterized protein of 8 TMSs in a 4 + 4 arrangement.
Example: UP of Pseudomonas aeruginosa
Protein: WP_069955515.1 - permease - Pseudomonas aeruginosa - 8 TMS

2.A.119.1.6  Zn2+/Cd2+/Cu2+ efflux pump of 491aas and 8 TMSs (Deutschbauer et al. 2011).
Example: Heavy metal exporter of Shewanella oneidensis
Substrates: cadmium(2+), copper(2+), zinc(2+)
Protein: Q8EJL9 - Zinc/cadmium-responsive efflux pump - Shewanella oneidensis (strain MR-1) - 7 TMS

2.A.119.2.1  The 8 TMS Clohylem_07038 protein
Example: The Clohylem_07038 protein of Clostridium hylemonae (C0C4M2) [Bacteria]
Protein: C0C4M2 - Putative uncharacterized protein - Clostridium hylemonae DSM 15053 - 8 TMS - Secreted
Pfam: PF11449

2.A.119.2.2  Uncharacterized protein of 316 aas and 8 TMSs. Designated as a member of the DUF2899 family.
Example: UP of Enterorhabdus caecimuris [Actinobacteria]
Protein: R9KWU8 - Uncharacterized protein - Enterorhabdus caecimuris B7 - 8 TMS

2.A.119.2.3  Uncharacterized protein of 285 aas with 8 TMSs in a 4 + 4 arrangement.
Example: UP of Collinsella tanakaei
Protein: WP_009140119.1 - hypothetical protein - Collinsella tanakaei - 7 TMS

2.A.119.2.4  Uncharacterized protein of 369 aas and 8 TMSs in a 4 + 4 arrangement.
Example: UP of Acidaminococcus sp. CAG:917
Protein: CDE72063.1 - putative uncharacterized protein - Acidaminococcus sp. CAG:917 - 8 TMS

2.A.119.2.5  Uncharacterized protein of 318 aas and 8 TMSs in a 4 + 4 arrangement.
Example: UP of Methanosarcina barkeri
Protein: WP_048118532.1 - hypothetical protein - Methanosarcina barkeri - 8 TMS

2.A.119.3.1  The DUF2899 protein with 404 aa and 10 putative TMSs in an apparent 2 + 3 + 2 + 3 arrangement.
Example: Vibrio harveyi (A6AW26) [Bacteria]
Protein: A6AW26 - Putative membrane protein - Vibrio harveyi HY01 - 10 TMS - Cell membrane / Multi-pass membrane protein
Pfam: PF11449

2.A.119.3.2  Uncharacterized DUF2899 protein of 280 aas.
Example: UP of Ignavibacterium album [Ignavibacteriae]
Protein: I0AIM1 - Putative selenocysteine protein - Ignavibacterium album (strain DSM 19864 / JCM 16511 / NBRC 101810 / Mat9-16) - 6 TMS

2.A.119.3.3  Uncharacterized protein of 419 aas and 10 putative TMSs in a 4 + 2 + 4 TMS arrangement.
Example: UP of Halopelagius longus
Protein: WP_092536310.1 - hypothetical protein - Halopelagius longus - 8 TMS

2.A.119.3.4  Uncharacterized protein of 390 aas and 11 putative TMSs in a 5 + 2 + 4 arrangement.
Example: UP of Pseudoalteromonas lipolytica
Protein: Z5XV95 - Uncharacterized protein - Pseudoalteromonas lipolytica SCSIO 04301 - 11 TMS

2.A.119.3.5  Uncharacterized protein of 374 aas and 10 TMSs in a 4 + 2 + 4 TMS arrangement.
Example: UP of Paeniclostridium sordellii
Protein: WP_057569963.1 - hypothetical protein - Paeniclostridium sordellii - 9 TMS

2.A.119.3.6  Uncharacterized protein of 296 aas and 11 TMSs in a 2 + 3 + 2 + 4 arrangement.
Example: UP of Grimontia celer
Protein: WP_062660767.1 - hypothetical protein - Grimontia celer - 11 TMS

2.A.119.3.7  Uncharacterized protein of 392 aas and 12 TMSs in a 3 + 3 + 2 + 3 + 1 arrangement.
Example: UP of Albidovulum xiamenense
Protein: WP_092498738.1 - hypothetical protein - Albidovulum xiamenense - 12 TMS

2.A.119.3.8  Uncharacterized protein of 287 aas and 10 TMSs in a 5 + 5 arrangement.
Example: UP of Candidatus Woesearchaeota archaeon
Protein: OIO63212.1 - hypothetical protein AUJ69_01385 - Candidatus Woesearchaeota archaeon CG1_02_47_18 - 10 TMS